# IGHG4
Organism: Homo sapiens

Complexes listed under this subunit:
IGHG4 x2 [PDB; PDB:6wmh, PDB:5lg1, PDB:4c54, PDB:4b53, PDB:5w5m, PDB:5w5n, PDB:4c55, PDB:4d2n]